Syt5 (MGI:MGI:1926368)
Organism: Mus musculus
Type: Gene Ontology causal activity model

Other statements:
- Syt5 (located in dense core granule (part of brain)) [PMID 16407767]
- Syt5 (located in dense core granule) [PMID 14622145]
- Syt5 (located in neuron projection) [PMID 15197251]
- Syt5 (located in neuronal cell body) [PMID 15197251]
- Syt5 (located in perinuclear region of cytoplasm) [PMID 15197251]